MNXR119911: reaction in the MetaNetX namespace

Reaction: GDP-6-deoxy-4-keto-L-xylo-heptose + H(+) + NADPH = GDP-6-deoxy-L-gluco-heptose + NADP(+)
Mass and charge balanced.
EC numbers: 1.1.1

The same reaction in each source database:
- MetaCyc RXN-16169: GDP-6-deoxy-4-keto-L-xylo-heptose + NADPH + H+ = GDP-6-deoxy-L-gluco-heptose + NADP+
- ModelSEED rxn44731: NADPH + H+ + GDP-6-deoxy-4-keto-L-xylo-heptose = NADP + GDP-6-deoxy-L-gluco-heptose
